GFRA3: pathway-derived functional interactions
Reactome functional interaction network. Organism: Homo sapiens.

- GFRA3 acts on [catalysis] HRAS, KRAS, NRAS.
- GFRA3 is functionally linked, without direction, to [same complex, shared input] ARTN, DOK1, DOK2, DOK4, DOK5, DOK6, FRS2, GAB1, GAB2, GRB10, GRB2, GRB7, IRS2, MAPK7, PDLIM7, PIK3CA, PIK3CB, PIK3CD, PIK3R1, PLCG1, PRKCA, PTPN11, RAP1GAP, RET, SHANK3, SHC1, SHC3, SOS1, SRC.